Pathway figure: Endothelial dysfunction and endothelial insulin resistance co-exist in the state of insulin resistance including metabolic syndrome, obesity and diabetes
Paper: The Vascular Endothelium in Diabetes and its Potential as a Therapeutic Target. Zhenqi Liu. Rev Endocr Metab Disord. ;14(1):1-3. PMC3594359, Figure 1
Possible Homo sapiens genes, matched automatically to the figure's text: PIK3R6, PIK3R4, MAPK12, MAPK10, PIK3CG, NOS3, PIK3R5, MAPK3, MAPK1, MAPK8, MAPK13, MAPK9, PIK3R3, PIK3CD, EDN1, MAPK11, MAPK14, PIK3CB, PIK3CA

Caption: Endothelial dysfunction and endothelial insulin resistance co-exist in the state of insulin resistance including metabolic syndrome, obesity and diabetes. Almost all factors that cause metabolic insulin resistance also induce endothelial dysfunction and vascular insulin resistance. The term “vascular insulin resistance” can be misleading in that within endothelial cells resistance to insulin action is pathway selective (–). While insulin responses through the PI3-kinase/Akt/eNOS pathway are attenuated, its action via the MAPK pathway remains intact or even enhanced in the insulin resistant state. As a result, the net effect of insulin acting on the vasculature is increased production of adhesion molecules and ET-1 and decreased production/bioavailability of NO, tilting the balance towards pro-atherogenic and vasoconstrictive responses (; –). Markedly increased insulin concentrations which can accompany metabolic insulin resistance may contribute to this process by activating the IGF-I and/or insulin/IGF-I hybrid receptors. Combined, pathway selective insulin resistance and hyperinsulinema-driven MAPK signaling could handily explain why patients with diabetes have accelerated atherosclerosis and are prone to hypertension and tissue hypoxia (). However, evidence supporting this selective insulin resistance mainly stemmed from in vitro cell culture studies and ex vivo studies using isolated blood vessels. Convincing in vivo evidence remains scant.
